methyl-beta-cyclodextrin
Bos taurus, Comparative Toxicogenomics Database, MeSH C108732

Interactions in context:
- methyl-beta-cyclodextrin inhibits the reaction [Estradiol promotes the reaction [CAV1 protein modified form binds to CAV1 protein]] (PMID 18296501)
- methyl-beta-cyclodextrin inhibits the reaction [Estradiol promotes the reaction [ESR1 protein binds to CAV1 protein]] (PMID 18296501)
- methyl-beta-cyclodextrin inhibits the reaction [Estradiol promotes the reaction [SRC protein modified form binds to CAV1 protein]] (PMID 18296501)
- methyl-beta-cyclodextrin inhibits the reaction [Resveratrol promotes the reaction [CAV1 protein modified form binds to CAV1 protein]] (PMID 18296501)
- methyl-beta-cyclodextrin inhibits the reaction [Resveratrol promotes the reaction [ESR1 protein binds to CAV1 protein]] (PMID 18296501)
- methyl-beta-cyclodextrin inhibits the reaction [Resveratrol promotes the reaction [SRC protein modified form binds to CAV1 protein]] (PMID 18296501)
- methyl-beta-cyclodextrin inhibits the reaction [Estradiol promotes the reaction [ESR1 protein modified form binds to ESR1 protein]] (PMID 18296501)
- methyl-beta-cyclodextrin inhibits the reaction [Resveratrol promotes the reaction [ESR1 protein modified form binds to ESR1 protein]] (PMID 18296501)
